Cardiac conduction

Organism: Homo sapiens
Source: Reactome R-HSA-5576891; GO: cardiac conduction (GO:0061337)

Part of: Muscle contraction
Child pathways:
- Phase 4 - resting membrane potential (followed by: Phase 0 - rapid depolarisation)
- Phase 0 - rapid depolarisation (followed by: Phase 1 - inactivation of fast Na+ channels)
- Phase 1 - inactivation of fast Na+ channels (followed by: Phase 2 - plateau phase)
- Phase 2 - plateau phase (followed by: Phase 3 - rapid repolarisation)
- Phase 3 - rapid repolarisation (followed by: Phase 4 - resting membrane potential)
- Physiological factors
- Ion homeostasis

The normal sequence of contraction of atria and ventricles of the heart require activation of groups of cardiac cells. The mechanism must elicit rapid changes in heart rate and respond to changes in autonomic tone. The cardiac action potential controls these functions. Action potentials are generated by the movement of ions through transmembrane ion channels in cardiac cells. Like skeletal myocytes (and axons), in the resting state, a given cardiac myocyte has a negative membrane potential. In both muscle types, after a delay (the absolute refractory period), K+ channels reopen and the resulting flow of K+ out of the cell causes repolarisation. The voltage-gated Ca2+ channels on the cardiac sarcolemma membrane are generally triggered by an influx of Na+ during phase 0 of the action potential. Cardiac muscle cells are so tightly bound that when one of these cells is excited the action potential spreads to all of them. The standard model used to understand the cardiac action potential is the action potential of the ventricular myocyte (Park & Fishman 2011, Grant 2009).
The action potential has 5 phases (numbered 0-4). Phase 4 describes the membrane potential when a cell is not being stimulated. The normal resting potential in the ventricular myocardium is between -85 to -95 mV. The K+ gradient across the cell membrane is the key determinant in the normal resting potential. Phase 0 is the rapid depolarisation phase in which electrical stimulation of a cell opens the closed, fast Na+ channels, causing a large influx of Na+ creating a Na+ current (INa+). This causes depolarisation of the cell. The slope of phase 0 represents the maximum rate of potential change and differs in contractile and pacemaker cells. Phase 1 is the inactivation of the fast Na+ channels. The transient net outward current causing the small downward deflection (the "notch" of the action potetial) is due to the movement of K+ and Cl- ions. In pacemaker cells, this phase is due to rapid K+ efflux and closure of L-type Ca2+ channels. Phase 2 is the plateau phase which is sustained by a balance of Ca2+ influx and K+ efflux. This phase sustains muscle contraction. Phase 3 of the action potential is where a concerted action of two outward delayed currents brings about repolarisation back down to the resting potential (Bartos et al. 2015).
References, PMID: 21357845, 19808464, 26140724

Members (sub-pathways included) (128): ABCC9, AHCYL1, AKAP9, ASPH, ATP1A1, ATP1A2, ATP1A3, ATP1A4, ATP1B1, ATP1B2, ATP1B3, ATP2A1, ATP2A2, ATP2A3, ATP2B1, ATP2B2, ATP2B3, ATP2B4, CACNA1C, CACNA2D2, CACNB1, CACNB2, CACNG4, CACNG6, CACNG7, CACNG8, CALM1, CAMK2A, CAMK2B, CAMK2D, CAMK2G, CES1, CLIC2, CORIN, DMPK, FGF11, FGF12, FGF13, FGF14, FKBP1B, FXYD1, FXYD2, FXYD3, FXYD4, FXYD6, FXYD7, GATA4, HIPK1, HIPK2, ITPR1, ITPR2, ITPR3, KAT2B, KCNA5, KCND1, KCND2, KCND3, KCNE1, KCNE2, KCNE3, KCNE4, KCNE5, KCNH2, KCNIP1, KCNIP2, KCNIP3, KCNIP4, KCNJ11, KCNJ12, KCNJ14, KCNJ2, KCNJ4, KCNK1, KCNK10, KCNK12, KCNK13, KCNK15, KCNK16, KCNK17, KCNK18, KCNK2, KCNK3, KCNK4, KCNK5, KCNK6, KCNK7, KCNK9, KCNQ1, MME, NKX2-5, NOS1, NPPA, NPPC, NPR1, NPR2, ORAI1, ORAI2, PLN, PRKACA, RANGRF, RYR1, RYR2, RYR3, SCN10A, SCN11A, SCN1A, SCN1B, SCN2A, SCN2B, SCN3A, SCN3B, SCN4A, SCN4B, SCN5A, SCN7A, SCN8A, SCN9A, SLC8A1, SLC8A2, SLC8A3, SLN, SRI, STIM1, TBX5, TNNI3, TRDN, TRPC1, WWTR1